Regulator: OGT (O-linked N-acetylglucosamine (GlcNAc) transferase)
Species: Homo sapiens
Database: CollecTRI2
Regulator class: candidate transcription cofactor
Content: signed links from curated resources and from text mining of abstracts (ExTRI2); counts in brackets are statements of an increase or a decrease

Activated targets (111):
- FOXA1 (forkhead box A1): ExTRI2; PMID 29864144, 28455227
- LGALS3 (galectin 3): ExTRI2; PMID 30504378, 35183508, 35625551, 24126823
- FASN (fatty acid synthase): ExTRI2; PMID 34046694, 35242233
- CCND2 (cyclin D2): ExTRI2; PMID 23665912
- MAP3K5 (mitogen-activated protein kinase kinase kinase 5): ExTRI2; PMID 21712532
- ZEB1 (zinc finger E-box binding homeobox 1): ExTRI2; PMID 34948036
- IKBKB (inhibitor of nuclear factor kappa B kinase subunit beta): ExTRI2; PMID 28416608
- CALM1 (calmodulin 1): ExTRI2; PMID 12900380
- IL6 (interleukin 6): ExTRI2 (4 up, 1 down); PMID 34668190, 30538676, 35432339
- CDH2 (cadherin 2): ExTRI2; PMID 34391182
- TP53 (tumor protein p53): ExTRI2 (2 up, 0 down); PMID 32165492, 35348747, 16964247, 27402830
- MGAT5B (alpha-1,6-mannosylglycoprotein 6-beta-N-acetylglucosaminyltransferase B): ExTRI2 (2 up, 0 down); PMID 24619417
- TXNIP (thioredoxin interacting protein): ExTRI2; PMID 26315267, 31164864
- CD63 (CD63 molecule): ExTRI2; PMID 29859938
- CHUK (component of inhibitor of nuclear factor kappa B kinase complex): ExTRI2; PMID 28416608
- EZH2 (enhancer of zeste 2 polycomb repressive complex 2 subunit): ExTRI2 (5 up, 0 down); PMID 34510715, 34462420, 29864144, 33609540
- ATM (ATM serine/threonine kinase): ExTRI2; PMID 22759405
- MYC (MYC proto-oncogene, bHLH transcription factor): ExTRI2 (3 up, 0 down); PMID 31974291, 32684624, 23720054, 27482104, 14749383, 37247228, 26824323
- NR5A2 (nuclear receptor subfamily 5 group A member 2): ExTRI2; PMID 22608532
- DUSP4 (dual specificity phosphatase 4): ExTRI2; PMID 37469955
- KLF5 (KLF transcription factor 5): ExTRI2; PMID 22608532
- AIMP2 (aminoacyl tRNA synthetase complex interacting multifunctional protein 2): ExTRI2; PMID 34817071
- BCL2 (BCL2 apoptosis regulator): ExTRI2 (2 up, 0 down); PMID 18367586
- TIMP1 (TIMP metallopeptidase inhibitor 1): ExTRI2; PMID 18029144
- PKM (pyruvate kinase M1/2): ExTRI2; PMID 26252736, 31501520
- LGALS12 (galectin 12): ExTRI2; PMID 30504378
- NANOG (Nanog homeobox): ExTRI2; PMID 31974291
- KLF2 (KLF transcription factor 2): ExTRI2 (3 up, 1 down); PMID 34462420, 22608532
- CTNNB1 (catenin beta 1): ExTRI2 (2 up, 0 down); PMID 29391154, 24342833, 36626902, 37098720, 36868188, 34608265
- POU5F1 (POU class 5 homeobox 1): ExTRI2; PMID 28922739, 22608532, 19383152
- CTSB (cathepsin B): ExTRI2; PMID 36084651
- SNRPD1 (small nuclear ribonucleoprotein D1 polypeptide): ExTRI2; PMID 32236627
- EP300 (EP300 lysine acetyltransferase): ExTRI2; PMID 28416608
- TGFB1 (transforming growth factor beta 1): ExTRI2; PMID 30905621
- CRTC2 (CREB regulated transcription coactivator 2): ExTRI2; PMID 18323454
- ATF2 (activating transcription factor 2): ExTRI2; PMID 18323454
- RHOA (ras homolog family member A): ExTRI2 (2 up, 0 down); PMID 21699756, 28259907
- YAP1 (Yes1 associated transcriptional regulator): ExTRI2 (4 up, 0 down); PMID 32693242, 34155345, 29100056
- HCFC1 (host cell factor C1): ExTRI2 (5 up, 0 down); PMID 26041297, 30224358, 27331873, 25663381, 27259240, 27845045, 23353889, 21285374 and 5 more
- VCAM1 (vascular cell adhesion molecule 1): ExTRI2; PMID 29720943
- PRPS1 (phosphoribosyl pyrophosphate synthetase 1): ExTRI2; PMID 37308732
- CDK1 (cyclin dependent kinase 1): ExTRI2; PMID 26824323
- VIM (vimentin): ExTRI2 (2 up, 0 down); PMID 22846177, 18653473, 29021254
- SOX2 (SRY-box transcription factor 2): ExTRI2 (2 up, 0 down); PMID 35190631, 31281487
- KMT2E (lysine methyltransferase 2E (inactive)): ExTRI2 (2 up, 0 down); PMID 26678539, 20206135
- KHDRBS1 (KH RNA binding domain containing, signal transduction associated 1): ExTRI2; PMID 33317171
- TET1 (tet methylcytosine dioxygenase 1): ExTRI2 (2 up, 1 down); PMID 23729667, 30325306, 23352454
- RBM3 (RNA binding motif protein 3): ExTRI2 (2 up, 0 down); PMID 36149580
- PDX1 (pancreatic and duodenal homeobox 1): ExTRI2 (2 up, 0 down); PMID 32165492, 34462257, 22308370, 36672613
- G6PC1 (glucose-6-phosphatase catalytic subunit 1): ExTRI2 (2 up, 0 down); PMID 18359296
- VEGFA (vascular endothelial growth factor A): ExTRI2 (5 up, 0 down); PMID 31847126, 25352121, 22275356
- PINK1 (PTEN induced kinase 1): ExTRI2; PMID 33406421
- INS (insulin): ExTRI2 (2 up, 0 down); PMID 26598517, 27259471
- PPARG (peroxisome proliferator activated receptor gamma): ExTRI2; PMID 23859804
- HNF4A (hepatocyte nuclear factor 4 alpha): ExTRI2; PMID 35093590
- CTSK (cathepsin K): ExTRI2; PMID 36749069
- SQSTM1 (sequestosome 1): ExTRI2 (2 up, 0 down); PMID 33317171, 31827688
- NUP62 (nucleoporin 62): ExTRI2; PMID 32119511, 23777819, 21273069, 12054585
- TYMS (thymidylate synthetase): ExTRI2; PMID 34845374
- SELE (selectin E): ExTRI2; PMID 29720943
- TNFSF11 (TNF superfamily member 11): ExTRI2; PMID 37951846
- NUP88 (nucleoporin 88): ExTRI2 (2 up, 0 down); PMID 23777819
- GCK (glucokinase): ExTRI2; PMID 27520373
- CXCR4 (C-X-C motif chemokine receptor 4): ExTRI2 (2 up, 0 down); PMID 27845045, 28681591
- TWIST1 (twist family bHLH transcription factor 1): ExTRI2; PMID 34948036
- ITPR3 (inositol 1,4,5-trisphosphate receptor type 3): ExTRI2; PMID 21383013
- CAMK2G (calcium/calmodulin dependent protein kinase II gamma): ExTRI2; PMID 24077098, 37120927
- TCL1A (TCL1 family AKT coactivator A): ExTRI2; PMID 22608532
- RUNX2 (RUNX family transcription factor 2): ExTRI2 (2 up, 1 down); PMID 32821734, 25187572, 17707335
- MYH7 (myosin heavy chain 7): ExTRI2; PMID 33576380
- AGRP (agouti related neuropeptide): ExTRI2; PMID 25303527
- NOTCH1 (notch receptor 1): ExTRI2; PMID 35290457, 22517741, 24730386
- MAPK8 (mitogen-activated protein kinase 8): ExTRI2; PMID 19370316
- ANGPT1 (angiopoietin 1): ExTRI2 (2 up, 0 down); PMID 32251422
- EGFR (epidermal growth factor receptor): ExTRI2; PMID 30962710, 26108188, 18340549
- GRIA3 (glutamate ionotropic receptor AMPA type subunit 3): ExTRI2; PMID 28143929
- HIPK2 (homeodomain interacting protein kinase 2): ExTRI2; PMID 31932432
- EPAS1 (endothelial PAS domain protein 1): ExTRI2; PMID 37915611
- NLRP3 (NLR family pyrin domain containing 3): ExTRI2; PMID 38038745
- SNAI1 (snail family transcriptional repressor 1): ExTRI2; PMID 30052810, 20959806
- GRIA2 (glutamate ionotropic receptor AMPA type subunit 2): ExTRI2; PMID 28143929
- HBEGF (heparin binding EGF like growth factor): ExTRI2; PMID 26397041
- REL (REL proto-oncogene, NF-kB subunit): ExTRI2; PMID 23982206
- MLXIPL (MLX interacting protein like): ExTRI2; PMID 21471514
- RAF1 (Raf-1 proto-oncogene, serine/threonine kinase): ExTRI2; PMID 33909326
- HSPA1B (heat shock protein family A (Hsp70) member 1B): ExTRI2; PMID 19776393
- SMAD4 (SMAD family member 4): ExTRI2; PMID 33199824
- HIF1A (hypoxia inducible factor 1 subunit alpha): ExTRI2 (2 up, 0 down); PMID 36011045, 24591095
- DNM1L (dynamin 1L): ExTRI2; PMID 34705256
- AKT1 (AKT serine/threonine kinase 1): ExTRI2 (2 up, 1 down); PMID 30397120, 18728220, 16684529, 28515473, 30515357, 28992584, 18570920, 34046694 and 1 more
- INSR (insulin receptor): ExTRI2; PMID 23689613
- CEBPA (CCAAT enhancer binding protein alpha): ExTRI2; PMID 23859804
- FFAR1 (free fatty acid receptor 1): ExTRI2; PMID 22308370
- ZNF263 (zinc finger protein 263): ExTRI2; PMID 37353617
- SNAI2 (snail family transcriptional repressor 2): ExTRI2; PMID 34391182
- NUSAP1 (nucleolar and spindle associated protein 1): ExTRI2; PMID 33488099
- G6PD (glucose-6-phosphate dehydrogenase): ExTRI2 (4 up, 0 down); PMID 34354953
- LEP (leptin): ExTRI2; PMID 30709903
- BCL2L1 (BCL2 like 1): ExTRI2; PMID 37813816
- RYR2 (ryanodine receptor 2): ExTRI2; PMID 37833717
- MMP9 (matrix metallopeptidase 9): ExTRI2 (2 up, 0 down); PMID 27123109
- TNPO1 (transportin 1): ExTRI2; PMID 20206135
- SREBF1 (sterol regulatory element binding transcription factor 1): ExTRI2 (2 up, 0 down); PMID 29059153, 29435130, 30397120, 34575972, 25724563
- UCP1 (uncoupling protein 1): ExTRI2 (2 up, 0 down); PMID 28637651
- PRKAA2 (protein kinase AMP-activated catalytic subunit alpha 2): ExTRI2; PMID 24692660
- PPARGC1A (PPARG coactivator 1 alpha): ExTRI2; PMID 28637651
- TBX3 (T-box transcription factor 3): ExTRI2; PMID 22608532
- YY1 (YY1 transcription factor): ExTRI2; PMID 30715269
- HSPA5 (heat shock protein family A (Hsp70) member 5): ExTRI2; PMID 24591095
- NFATC1 (nuclear factor of activated T cells 1): ExTRI2 (2 up, 0 down); PMID 36749069, 27716624
- SKP2 (S-phase kinase associated protein 2): ExTRI2 (2 up, 0 down); PMID 20190804, 35868563

Repressed targets (83):
- CXCL3 (C-X-C motif chemokine ligand 3): ExTRI2 (1 up, 1 down); PMID 34462420
- FOXO1 (forkhead box O1): ExTRI2 (1 up, 1 down); PMID 18929495, 28713921, 18420577, 18359296
- PSME3 (proteasome activator subunit 3): ExTRI2; PMID 21697645
- DCTN6 (dynactin subunit 6): ExTRI2; PMID 14749383, 20190804
- RACK1 (receptor for activated C kinase 1): ExTRI2; PMID 28797110, 18794846
- ATF4 (activating transcription factor 4): ExTRI2 (0 up, 2 down); PMID 38192280
- FN1 (fibronectin 1): ExTRI2; PMID 33609540
- ITGB1 (integrin subunit beta 1): ExTRI2; PMID 30587575
- ERRFI1 (ERBB receptor feedback inhibitor 1): ExTRI2; PMID 33046784
- SRF (serum response factor): ExTRI2; PMID 34547820
- CDC25C (cell division cycle 25C): ExTRI2; PMID 20068230
- CDH1 (cadherin 1): ExTRI2 (0 up, 5 down); PMID 20959806, 31373757, 27060025, 23524144
- MAPT (microtubule associated protein tau): ExTRI2; PMID 24759912, 21327254, 24444746, 32310828, 27456536, 26343633
- LAMP1 (lysosome associated membrane protein 1): ExTRI2 (0 up, 2 down); PMID 31827688, 33317171
- RYR1 (ryanodine receptor 1): ExTRI2; PMID 35469018
- ALPP (alkaline phosphatase, placental): ExTRI2; PMID 25187572, 37951846
- PLK1 (polo like kinase 1): ExTRI2 (1 up, 1 down); PMID 36626982, 20068230, 32295844
- GPT (glutamic--pyruvic transaminase): ExTRI2; PMID 26824323
- CASP3 (caspase 3): ExTRI2 (0 up, 2 down); PMID 26397041, 34705256
- FOXO3 (forkhead box O3): ExTRI2; PMID 28713921
- HSPB1 (heat shock protein family B (small) member 1): ExTRI2 (1 up, 1 down); PMID 30106436, 37540114
- POMC (proopiomelanocortin): ExTRI2 (1 up, 1 down); PMID 31369799, 34418053
- RARA (retinoic acid receptor alpha): ExTRI2; PMID 28802580
- NGFR (nerve growth factor receptor): ExTRI2 (0 up, 2 down); PMID 21105874
- HSF1 (heat shock transcription factor 1): ExTRI2; PMID 20926391
- IL1B (interleukin 1 beta): ExTRI2 (0 up, 2 down); PMID 29892160, 34685781, 35432339
- MTOR (mechanistic target of rapamycin kinase): ExTRI2 (1 up, 2 down); PMID 36626549, 32236627
- NEUROG3 (neurogenin 3): ExTRI2; PMID 32783937
- CPS1 (carbamoyl-phosphate synthase 1): ExTRI2; PMID 35285892
- MYBL1 (MYB proto-oncogene like 1): ExTRI2; PMID 28096468
- HBG1 (hemoglobin subunit gamma 1): ExTRI2; PMID 27231347
- GFAP (glial fibrillary acidic protein): ExTRI2; PMID 34803603
- SNCA (synuclein alpha): ExTRI2 (0 up, 3 down); PMID 33399442, 28487126, 28627871, 32906104, 31753312, 30651314, 23143740
- IL12B (interleukin 12B): ExTRI2; PMID 35432339
- FABP1 (fatty acid binding protein 1): ExTRI2; PMID 26789264
- MAFA (MAF bZIP transcription factor A): ExTRI2; PMID 17142462
- HCRT (hypocretin neuropeptide precursor): ExTRI2 (1 up, 1 down); PMID 23625921, 28762874
- ACTA2 (actin alpha 2, smooth muscle): ExTRI2; PMID 34547820
- GADD45A (growth arrest and DNA damage inducible alpha): ExTRI2 (1 up, 1 down); PMID 23580612
- NLRX1 (NLR family member X1): ExTRI2; PMID 35513753
- CDKN1A (cyclin dependent kinase inhibitor 1A): ExTRI2 (1 up, 3 down); PMID 35868563, 27060025, 33609540
- NPPA (natriuretic peptide A): ExTRI2 (1 up, 1 down); PMID 33576380, 37033243
- PRKAA1 (protein kinase AMP-activated catalytic subunit alpha 1): ExTRI2 (1 up, 1 down); PMID 24563466, 7208252
- NR3C1 (nuclear receptor subfamily 3 group C member 1): ExTRI2; PMID 28515473
- CXCL8 (C-X-C motif chemokine ligand 8): ExTRI2; PMID 27776166
- NEDD4 (NEDD4 E3 ubiquitin protein ligase): ExTRI2 (0 up, 2 down); PMID 26876577
- MAPK1 (mitogen-activated protein kinase 1): ExTRI2; PMID 37469955, 38163864
- HSPA1A (heat shock protein family A (Hsp70) member 1A): ExTRI2 (1 up, 1 down); PMID 20926391
- OGA (O-GlcNAcase): ExTRI2 (1 up, 2 down); PMID 28739801, 25520704, 33801653, 28302723, 31630803, 32329777, 31695185, 25118504 and 1 more
- PAX6 (paired box 6): ExTRI2; PMID 23859804
- ULK1 (unc-51 like autophagy activating kinase 1): ExTRI2 (1 up, 1 down); PMID 32174982, 32850000
- ESR1 (estrogen receptor 1): ExTRI2; PMID 16966374
- MLKL (mixed lineage kinase domain like pseudokinase): ExTRI2 (1 up, 1 down); PMID 33231560, 31672932
- BBC3 (BCL2 binding component 3): ExTRI2; PMID 26397041
- GCG (glucagon): ExTRI2; PMID 33460647, 32783937
- TNFRSF11B (TNF receptor superfamily member 11b): ExTRI2; PMID 37951846
- MAPKAPK2 (MAPK activated protein kinase 2): ExTRI2; PMID 23152511
- CCND1 (cyclin D1): ExTRI2 (2 up, 2 down); PMID 23552487, 33609540, 30853938
- SNAP29 (synaptosome associated protein 29): ExTRI2; PMID 30555541, 25419848
- GSK3B (glycogen synthase kinase 3 beta): ExTRI2 (1 up, 1 down); PMID 36376492, 20926391
- DCAF1 (DDB1 and CUL4 associated factor 1): ExTRI2 (1 up, 1 down); PMID 35348747
- TFF2 (trefoil factor 2): ExTRI2; PMID 34146542
- PARP1 (poly(ADP-ribose) polymerase 1): ExTRI2; PMID 34817071
- MUC1 (mucin 1, cell surface associated): ExTRI2; PMID 19285002
- NFE2L2 (NFE2 like bZIP transcription factor 2): ExTRI2 (0 up, 5 down); PMID 34876558, 27259240, 37808439, 28663241, 38097051, 28739801
- ICAM1 (intercellular adhesion molecule 1): ExTRI2 (5 up, 2 down); PMID 22427561, 28104396, 29720943, 18949387
- ADIPOQ (adiponectin, C1Q and collagen domain containing): ExTRI2 (1 up, 1 down); PMID 28637651, 37224467
- PRKAB1 (protein kinase AMP-activated non-catalytic subunit beta 1): ExTRI2; PMID 32174982
- IL15 (interleukin 15): ExTRI2 (0 up, 4 down); PMID 29525407, 34326778
- MAPK14 (mitogen-activated protein kinase 14): ExTRI2; PMID 28536142
- ACACA (acetyl-CoA carboxylase alpha): ExTRI2; PMID 7208252
- BCL2L11 (BCL2 like 11): ExTRI2; PMID 30793308
- NOS3 (nitric oxide synthase 3): ExTRI2; PMID 32863226, 34050207
- PLCB1 (phospholipase C beta 1): ExTRI2; PMID 16538662
- RIPK3 (receptor interacting serine/threonine kinase 3): ExTRI2 (2 up, 2 down); PMID 33231560, 31672932, 30770249
- GPT2 (glutamic--pyruvic transaminase 2): ExTRI2; PMID 26824323
- SNW1 (SNW domain containing 1): ExTRI2; PMID 35818332
- TNF (tumor necrosis factor): ExTRI2 (1 up, 1 down); PMID 27776166, 26407569
- CCL2 (C-C motif chemokine ligand 2): ExTRI2; PMID 18949387
- NOS2 (nitric oxide synthase 2): ExTRI2 (1 up, 3 down); PMID 35432339, 32978282, 23824843, 23646894
- TOLLIP (toll interacting protein): ExTRI2; PMID 21867680
- RBP4 (retinol binding protein 4): ExTRI2; PMID 33065162
- MAP1LC3A (microtubule associated protein 1 light chain 3 alpha): ExTRI2 (0 up, 3 down); PMID 33317171

Targets with no sign in the literature, given a positive sign by the database's default rules (139):
- ANXA7 (annexin A7): ExTRI2; PMID 24126823
- RNF2 (ring finger protein 2): ExTRI2; PMID 26100231
- AGFG2 (ArfGAP with FG repeats 2): ExTRI2; PMID 12054585
- RPA2 (replication protein A2): ExTRI2; PMID 32805318
- SEC31A (SEC31 homolog A, COPII component): ExTRI2; PMID 29913562
- NELL1 (neural EGFL like 1): ExTRI2; PMID 24921011
- PDK1 (pyruvate dehydrogenase kinase 1): ExTRI2; PMID 20018868
- MMP2 (matrix metallopeptidase 2): ExTRI2; PMID 18237111
- ZNF622 (zinc finger protein 622): ExTRI2; PMID 36056188
- OTX2 (orthodenticle homeobox 2): ExTRI2; PMID 24580054
- GJA5 (gap junction protein alpha 5): ExTRI2; PMID 26269457
- JAK2 (Janus kinase 2): ExTRI2; PMID 37034230
- VCP (valosin containing protein): ExTRI2; PMID 26136220
- FOXA2 (forkhead box A2): ExTRI2; PMID 33843053
- IDH2 (isocitrate dehydrogenase (NADP(+)) 2): ExTRI2; PMID 36574188, 33219380
- JUN (Jun proto-oncogene, AP-1 transcription factor subunit): ExTRI2; PMID 32119511, 14749383, 33686291, 15327282
- KRT8 (keratin 8): ExTRI2; PMID 22967762
- ITGA4 (integrin subunit alpha 4): ExTRI2; PMID 33544938
- ABL2 (ABL proto-oncogene 2, non-receptor tyrosine kinase): ExTRI2; PMID 24140293
- SNCB (synuclein beta): ExTRI2; PMID 11739622
- ATF5 (activating transcription factor 5): ExTRI2; PMID 38192280
- FOXC1 (forkhead box C1): ExTRI2; PMID 29864144, 34948036
- ENSA (endosulfine alpha): ExTRI2; PMID 35467332
- CREB1 (cAMP responsive element binding protein 1): ExTRI2; PMID 24140293
- HSPG2 (heparan sulfate proteoglycan 2): ExTRI2; PMID 24921011
- HSPA4 (heat shock protein family A (Hsp70) member 4): ExTRI2; PMID 29187233, 15158436
- SCPEP1 (serine carboxypeptidase 1): ExTRI2; PMID 25081999
- MCM6 (minichromosome maintenance complex component 6): ExTRI2; PMID 22967762
- UAP1L1 (UDP-N-acetylglucosamine pyrophosphorylase 1 like 1): ExTRI2; PMID 30097606
- LAPTM5 (lysosomal protein transmembrane 5): ExTRI2; PMID 30523150
- CBX3 (chromobox 3): ExTRI2; PMID 26100231
- TUBA1B (tubulin alpha 1b): ExTRI2; PMID 29187233, 24126823
- PLIN2 (perilipin 2): ExTRI2; PMID 21807949
- PLIN3 (perilipin 3): ExTRI2; PMID 21807949
- BAX (BCL2 associated X, apoptosis regulator): ExTRI2; PMID 24824995
- PGR (progesterone receptor): ExTRI2; PMID 28929346
- CAMK4 (calcium/calmodulin dependent protein kinase IV): ExTRI2; PMID 19506079
- KANSL3 (KAT8 regulatory NSL complex subunit 3): ExTRI2; PMID 28450392
- ING4 (inhibitor of growth family member 4): ExTRI2; PMID 30052810
- MCM4 (minichromosome maintenance complex component 4): ExTRI2; PMID 38163864
- KRT18 (keratin 18): ExTRI2; PMID 24126823
- CREBBP (CREB binding lysine acetyltransferase): ExTRI2; PMID 15327282
- FGF4 (fibroblast growth factor 4): ExTRI2; PMID 37098720
- TH (tyrosine hydroxylase): ExTRI2; PMID 17896794
- GAPDH (glyceraldehyde-3-phosphate dehydrogenase): ExTRI2; PMID 18794846
- RUNX1 (RUNX family transcription factor 1): ExTRI2; PMID 34348917
- SPOP (speckle type BTB/POZ protein): ExTRI2; PMID 36604567
- PTPN1 (protein tyrosine phosphatase non-receptor type 1): ExTRI2; PMID 26402673
- TJP3 (tight junction protein 3): ExTRI2; PMID 30725225
- PPP1R12A (protein phosphatase 1 regulatory subunit 12A): ExTRI2; PMID 18840611
- DPYSL2 (dihydropyrimidinase like 2): ExTRI2; PMID 11739622
- MIR483 (microRNA 483): ExTRI2; PMID 28481368
- MCM7 (minichromosome maintenance complex component 7): ExTRI2; PMID 22967762
- IRS1 (insulin receptor substrate 1): ExTRI2; PMID 29154269, 20018868, 19671924
- PRKDC (protein kinase, DNA-activated, catalytic subunit): ExTRI2; PMID 32805318, 20676906
- ANXA2 (annexin A2): ExTRI2; PMID 24126823
- XAB2 (XPA binding protein 2): ExTRI2; PMID 18237111
- RBL2 (RB transcriptional corepressor like 2): ExTRI2; PMID 26960196
- YTHDF1 (YTH N6-methyladenosine RNA binding protein F1): ExTRI2; PMID 37945828
- PHB2 (prohibitin 2): ExTRI2; PMID 18794846
- PAMR1 (peptidase domain containing associated with muscle regeneration 1): ExTRI2; PMID 24921011
- TRAK1 (trafficking kinesin protein 1): ExTRI2; PMID 12435728, 12724313
- VDAC2 (voltage dependent anion channel 2): ExTRI2; PMID 24120863
- HSPD1 (heat shock protein family D (Hsp60) member 1): ExTRI2; PMID 16579988
- KEAP1 (kelch like ECH associated protein 1): ExTRI2; PMID 28663241
- KLF8 (KLF transcription factor 8): ExTRI2; PMID 31974291
- IRS2 (insulin receptor substrate 2): ExTRI2; PMID 20018868
- SIRT1 (sirtuin 1): ExTRI2; PMID 25541949
- FOXM1 (forkhead box M1): ExTRI2; PMID 27345396, 22275356, 20190804
- UCHL1 (ubiquitin C-terminal hydrolase L1): ExTRI2; PMID 11739622
- XIST (X inactive specific transcript): ExTRI2; PMID 20488252, 24960196
- NR3C2 (nuclear receptor subfamily 3 group C member 2): ExTRI2; PMID 36229526
- THBS1 (thrombospondin 1): ExTRI2; PMID 22403705
- NOD2 (nucleotide binding oligomerization domain containing 2): ExTRI2; PMID 26369908
- TRAK2 (trafficking kinesin protein 2): ExTRI2; PMID 12435728
- PRKCG (protein kinase C gamma): ExTRI2; PMID 35625898
- PABPN1 (poly(A) binding protein nuclear 1): ExTRI2; PMID 35467332
- APP (amyloid beta precursor protein): ExTRI2; PMID 24759912, 37918804
- VCAN (versican): ExTRI2; PMID 35625898
- ATF1 (activating transcription factor 1): ExTRI2; PMID 15327282
- RB1 (RB transcriptional corepressor 1): ExTRI2; PMID 20680651
- HK1 (hexokinase 1): ExTRI2; PMID 37662343
- NR1H2 (nuclear receptor subfamily 1 group H member 2): ExTRI2; PMID 19933273
- NR1H3 (nuclear receptor subfamily 1 group H member 3): ExTRI2; PMID 19933273, 29577901
- HDAC1 (histone deacetylase 1): ExTRI2; PMID 35467332
- JUNB (JunB proto-oncogene, AP-1 transcription factor subunit): ExTRI2; PMID 32119511, 34725712
- CSNK2A1 (casein kinase 2 alpha 1): ExTRI2; PMID 28296566
- FOS (Fos proto-oncogene, AP-1 transcription factor subunit): ExTRI2; PMID 14749383, 33686291, 15327282
- CAPRIN1 (cell cycle associated protein 1): ExTRI2; PMID 22967762
- SMARCAD1 (SNF2 related chromatin remodeling ATPase with DExD box 1): ExTRI2; PMID 35467332
- HNRNPK (heterogeneous nuclear ribonucleoprotein K): ExTRI2; PMID 26100231, 22967762
- DES (desmin): ExTRI2; PMID 30344511
- LAMA5 (laminin subunit alpha 5): ExTRI2; PMID 24921011
- HMGN1 (high mobility group nucleosome binding domain 1): ExTRI2; PMID 18289110
- SLC1A5 (solute carrier family 1 member 5): ExTRI2; PMID 36381090
- HNRNPH2 (heterogeneous nuclear ribonucleoprotein H2): ExTRI2; PMID 24126823
- CCL3 (C-C motif chemokine ligand 3): ExTRI2; PMID 20206135
- HAS2 (hyaluronan synthase 2): ExTRI2; PMID 21795679
- MSX1 (msh homeobox 1): ExTRI2; PMID 23859804
- MTA1 (metastasis associated 1): ExTRI2; PMID 34019948
- HDAC2 (histone deacetylase 2): ExTRI2; PMID 35467332
- CARM1 (coactivator associated arginine methyltransferase 1): ExTRI2; PMID 18840611, 25585345
- CLOCK (clock circadian regulator): ExTRI2; PMID 23395176
- ASXL1 (ASXL transcriptional regulator 1): ExTRI2; PMID 29556021
- S1PR3 (sphingosine-1-phosphate receptor 3): ExTRI2; PMID 35625898
- TAB1 (TGF-beta activated kinase 1 (MAP3K7) binding protein 1): ExTRI2; PMID 28609614, 32510947
- MORC2 (MORC family CW-type zinc finger 2): ExTRI2; PMID 34974534
- STAT3 (signal transducer and activator of transcription 3): ExTRI2; PMID 18519567
- PARK7 (Parkinsonism associated deglycase): ExTRI2; PMID 24126823
- SLC1A2 (solute carrier family 1 member 2): ExTRI2; PMID 37009895
- LPL (lipoprotein lipase): ExTRI2; PMID 18237111
- EPB41 (erythrocyte membrane protein band 4.1): ExTRI2; PMID 3117790
- ADRB1 (adrenoceptor beta 1): ExTRI2; PMID 32471715
- MAP2K2 (mitogen-activated protein kinase kinase 2): ExTRI2; PMID 20563614, 33226073
- STAT6 (signal transducer and activator of transcription 6): ExTRI2; PMID 36232438
- PTF1A (pancreas associated transcription factor 1a): ExTRI2; PMID 32165492
- SHH (sonic hedgehog signaling molecule): ExTRI2; PMID 37098720
- CYP2E1 (cytochrome P450 family 2 subfamily E member 1): ExTRI2; PMID 29325178
- ITGB7 (integrin subunit beta 7): ExTRI2; PMID 33544938
- LMNA (lamin A/C): ExTRI2; PMID 29772801
- CCT8 (chaperonin containing TCP1 subunit 8): ExTRI2; PMID 17614351
- CAV1 (caveolin 1): ExTRI2; PMID 32684624
- E2F1 (E2F transcription factor 1): ExTRI2; PMID 20680651
- YTHDF3 (YTH N6-methyladenosine RNA binding protein F3): ExTRI2; PMID 37945828
- POU2F1 (POU class 2 homeobox 1): ExTRI2; PMID 23580612
- BGLAP (bone gamma-carboxyglutamate protein): ExTRI2; PMID 17707335
- HES1 (hes family bHLH transcription factor 1): ExTRI2; PMID 33609540
- NFE2L1 (NFE2 like bZIP transcription factor 1): ExTRI2; PMID 33214551
- SLC7A11 (solute carrier family 7 member 11): ExTRI2; PMID 37867237
- FBXW10 (F-box and WD repeat domain containing 10): ExTRI2; PMID 23899520
- ADRM1 (ADRM1 26S proteasome ubiquitin receptor): ExTRI2; PMID 20563614
- MCM3 (minichromosome maintenance complex component 3): ExTRI2; PMID 22967762
- CD44 (CD44 molecule (IN blood group)): ExTRI2; PMID 31974291
- CFL1 (cofilin 1): ExTRI2; PMID 24214978
- NRF1 (nuclear respiratory factor 1): ExTRI2; PMID 28625484
- PDGFRB (platelet derived growth factor receptor beta): ExTRI2; PMID 35625898
- PRRT2 (proline rich transmembrane protein 2): ExTRI2; PMID 15843043
- CSNK2A2 (casein kinase 2 alpha 2): ExTRI2; PMID 28609614, 35467332, 37343146
- GORASP2 (golgi reassembly stacking protein 2): ExTRI2; PMID 29689198
